A model proposing that ORA59 and RAP2.3 interact downstream of EIN2 and EIN3/EIL1 in the ethylene signaling pathway to regulate defense responses
AP2/ERF Family Transcription Factors ORA59 and RAP2.3 Interact in the Nucleus and Function Together in Ethylene Responses. Na Young Kim, et al. Front Plant Sci. 2018;9:1675. PMC6254012, F6

A model proposing that ORA59 and RAP2.3 interact downstream of EIN2 and EIN3/EIL1 in the ethylene signaling pathway to regulate defense responses. Arrows and bars indicate positive and negative regulation, respectively, and double arrow indicates the interaction between ORA59 and RAP2.3.

Candidate Homo sapiens genes, from OCR of the figure and alias matching: EBP
